A KEGG ortholog group

Functional classification:
* KEGG Orthology (KO) > Brite Hierarchies > Protein families: signaling and cellular processes > Domain-containing proteins not elsewhere classified
* Domain-containing proteins not elsewhere classified > Other domain-containing proteins > Armadillo repeat domain-containing proteins

Name of this ortholog: armadillo repeat-containing protein 10
KEGG ortholog K24167
Symbol: ARMC10

Genes in model organisms:
* Homo sapiens (human): ARMC10
* Mus musculus (house mouse): Armc10
* Rattus norvegicus (rat): Armc10
* Danio rerio (zebrafish): armc10

References:
* Huang R et al. A specific splicing variant of SVH, a novel human armadillo repeat protein, is up-regulated in hepatocellular carcinomas. Cancer Res 63:3775-82 (2003) PMID:12839973
